Pathway figure: Proposed model depicting the impact of overexpressing the ANGPTL8 R59W variant in influencing the NFKB pathway
Paper: The Proinflammatory Role of ANGPTL8 R59W Variant in Modulating Inflammation through NF-κB Signaling Pathway under TNFα Stimulation. Mohamed Abu-Farha, et al. Cells. 2023 Nov;12(21). PMC10648545, F5
Text mining of the figure suggests these Homo sapiens genes: ANGPTL8, NFKBIA, CHUK, IKBKB, IKBKG, IKBKE, TBK1, CD40, ARHGEF7, ASCC1, H3P40, RELA, SYT1, GORASP1, WNK1, ERVK-9, ERVK-11, ERVK-19, TNFRSF1A

Caption: A proposed model depicting the impact of overexpressing the ANGPTL8 R59W variant in influencing the NF-κB pathway. After the overexpression of the wild type ANGPLT8/ANGPTL8-R59W and under the influence of inflammatory stimuli like TNFα, the activity levels of IKKα/β were enhanced which sequentially phosphorylates the NF-κB inhibitor, IκBα, and triggers its rapid degradation through the proteasomal degradation. This releases the NF-κB heterodimer as it is no longer repressed by IκBα. Subsequently, the NF-κB heterodimer translocates from cytoplasm to nucleus, binds to its downstream target DNA sequence, and induces the expression of proinflammatory proteins. This expression of proinflammatory cytokines is higher in the overexpressed ANGPTL8 R59W variant as compared to the wild type ANGPTL8 under stimulation due to its increased nuclear translocation of NF-κB heterodimers. This model depicts the proinflammatory role of R59W-ANGPTL8 in modulating the inflammation through the NF-κB signaling pathway
